Reaction: nitrite + 4-methyl-3-nitrocatechol + H(+) + NAD(+) = NADH + 2,3-dinitrotoluene + O2
Mass and charge balanced.
Compounds:
- nitrite (MNXM107; chebi:16301), NO2, charge -1, SMILES O=N[O-]
- 4-methyl-3-nitrocatechol (MNXM164309; chebi:142288), C7H6NO4, charge -1, SMILES CC1=C([N+](=O)[O-])C([O-])=C(O)C=C1
- H(+) (MNXM1; mnx:PROTON), H, charge 1, SMILES [H+]
- NAD(+) (MNXM8; chebi:57540), C21H26N7O14P2, charge -1, SMILES NC(=O)C1=CC=C[N+]([C@@H]2O[C@H](COP(=O)([O-])OP(=O)([O-])OC[C@H]3O[C@@H](N4C=NC5=C4N=CN=C5N)[C@H](O)[C@@H]3O)[C@@H](O)[C@H]2O)=C1
- NADH (MNXM10; chebi:57945), C21H27N7O14P2, charge -2, SMILES NC(=O)C1=CN([C@@H]2O[C@H](COP(=O)([O-])OP(=O)([O-])OC[C@H]3O[C@@H](N4C=NC5=C4N=CN=C5N)[C@H](O)[C@@H]3O)[C@@H](O)[C@H]2O)C=CC1
- 2,3-dinitrotoluene (MNXM165600; chebi:142287), C7H6N2O4, charge 0, SMILES CC1=C([N+](=O)[O-])C([N+](=O)[O-])=CC=C1
- O2 (MNXM735438; chebi:15379), O2, charge 0, SMILES O=O

The same reaction in each source database:
- MetaCyc: 2,3-dinitrotoluene + dioxygen + NADH => 4-methyl-3-nitrocatechol + nitrite + NAD+
- Rhea: 2,3-dinitrotoluene + NADH + O2 = 4-methyl-3-nitrocatechol + nitrite + NAD(+) + H(+)
- ModelSEED: NADH + O2 + H+ + 2,3-dinitrotoluene = NAD + Nitrite + 4-methyl-3-nitrocatechol

Names: nitroarene dioxygenase
EC numbers: 1.14.12.23 (nitroarene dioxygenase)
Source identifiers: MetaCyc RXN-16796, Rhea 57800, ModelSEED rxn46945
MetaNetX MNXR120384
